formaldehyde oxidation II (glutathione-dependent)

Organism: Saccharomyces cerevisiae S288C
Source: YeastPathways SGD 22.5

Steps:
1. formaldehyde + glutathione => S-(hydroxymethyl)glutathione (EC 4.4.1.22; RXN-2961; spontaneous)
2. S-(hydroxymethyl)glutathione + NAD(P)+ => S-formylglutathione + NAD(P)H + H+ (EC 1.1.1.284; RXN-2962)
   enzyme: S-hydroxymethyl-glutathione dehydrogenase, encoded by SFA1 (YDL168W); cofactors: Zn2+; evidence: experimental, PMID 8483449
3. S-formylglutathione + H2O => H+ + formate + glutathione (EC 3.1.2.12; S-FORMYLGLUTATHIONE-HYDROLASE-RXN)
   enzyme: S-formylglutathione hydrolase, encoded by YJL068C
4. formate + NAD+ <=> CO2 + NADH (EC 1.17.1.9; 1.2.1.2-RXN)
   enzyme: formate dehydrogenases, encoded by FDH1 (YOR388C)

Genes (3): SFA1, YJL068C, FDH1

Identifier: PWY-1801-1
Synonyms: formaldehyde oxidation II (GSH-dependent)
Pathway class: Formaldehyde Oxidation
Evidence: experimental
References: PMID 8631716

Summary:
Formaldehyde is formed by oxidative demethylation reactions in many plants and methylotrophic organisms, but Saccharomyces cerevisiae is a nonmethylotrophic yeast and cannot metabolize methanol to formaldehyde. However, S. cerevisiae is exposed to exogenous formaldehyde from plant material or in polluted air and water. Concentrations of formaldehyde of 1mM or higher are cytostatic or cytotoxic to haploid wild-type cells.

Any free formaldehyde in vivo spontaneously reacts with glutathione to form S-hydroxymethylglutathione [PMID 12913179], [PMID 8625422], [PMID 10427036]. The level of enzymes involved in the degradation of formaldehyde, such as Sfa1p and Yjl068p, determine the level of formaldehyde toxicity, and cells overproducing Sfa1p are resistant to formaldehyde and null mutants in either sfa1 or yjl068c are hypersensitive to formaldehyde. Sfa1p is induced in response to chemicals such as formaldehyde (FA), ethanol and methyl methanesulphonate, and Yjl068p is also induced in response to chemical stresses [PMID 7689168], [PMID 8625422], [PMID 10427036], [PMID 8483449], [PMID 2557161], [PMID 9990050], [PMID 11562456].

Formate dehydrogenase is encoded by FDH1/YOR388C and FDH2. In some strain backgrounds of S. cerevisiae, FDH2 is encoded by a continuous open reading frame comprised of YPL275W and YPL276W. However, in the systematic sequence of S288C, FDH2 is represented by these two separate open reading frames due to an in frame stop codon [PMID 11921099].
